Relations of Homo sapiens RPS26P25 in Comparative Toxicogenomics Database, through Pathway Commons

RPS26P25 is affected by chloropicrin [PMID 26352163].